protein RMF
KEGG ortholog K28517
Symbol: RMF

Genes in model organisms
Arabidopsis thaliana (thale cress): RMF, AT5G36000
Oryza sativa japonica (Japanese rice): 4324638
